Drug: Chloroquine phosphate (USP)
KEGG drug D02125
Also called: Aralen (TN)

Properties:
Formula: C18H26ClN3. 2H3PO4
Exact mass: 515.1353
Mol weight: 515.86

Efficacy:
Antimalarial, Amebicide

Diseases:
Malaria
Amebiasis

Classification:
Anatomical Therapeutic Chemical (ATC) classification > P ANTIPARASITIC PRODUCTS, INSECTICIDES AND REPELLENTS > P01 ANTIPROTOZOALS > P01B ANTIMALARIALS > P01BA Aminoquinolines > P01BA01 Chloroquine
USP drug classification > Antiparasitics > Antiprotozoals > Chloroquine
Antimicrobials > Antiparasitics > Antmalarials > Aminoquinoline
Pharmacogenomic biomarkers [br08341.html] > Polymorphisms and mutations affecting drug response

Comment:
Aminoquinoline derivative
ATC code: P01BA01
Chemical structure group: DG01014
Product (DG01014): D02125<US>

Cross-references:
CAS: 50-63-5
PubChem: 7849186
LigandBox: D02125
J-GLOBAL: J231.234D
